Protein complexes predicted from mass spectrometry experiments, hu.MAP 3.0, confidence level 6 of 6 (1 is the highest)
Organism: Homo sapiens

Complex 12120.1: ATG14, LRRC58
Complex 12121.1: RAMP1, P2RX1, PPP1R14B, GMPPA, GOLPH3L, GOLPH3, GMPPB
Complex 12122.1: SFI1, CETN3, SGSM2, CETN2, CETN1, TWIST1, SGSM1, FBXO16, POC5, CCDC191, Q8NDB6, EFCAB11, TDP1, SERGEF
Complex 12123.1: CACNA1F, KCNJ6, MB21D2
Complex 12124.1: RAB2A, GARIN1A, FAM114A1, RAB2B, UPF2
Complex 12125.1: CASP6, ATP11A, WDR82
Complex 12126.1: SC5D, SLC9A1, TBXA2R, SELENOT, TYRO3, TMEM65, PCDH19, LPAR1, GPR137, IPPK, ADGRL3, GPR108
Complex 12127.1: ERC2, DCK, DGUOK
Complex 12128.1: TCERG1, GH2, METAP1, KEAP1, ZNG1B, PGAM5
Complex 12129.1: SLITRK5, GALNT13
Complex 12130.1: MAK, ASB6
Complex 12131.1: GOLGA3, CEP57L1, TSNAX, ODF2L
Complex 12132.1: ATOX1, HBG2
Complex 12133.1: ZNF254, CYP24A1, ZNF479
Complex 12134.1: BGLAP, P3H2
Complex 12135.1: TRAF7, RALYL, WFIKKN1, CYTH4
Complex 12136.1: SDE2, CDRT4, JSRP1
Complex 12137.1: UGT1A9, ROR2, RTL9, UGT1A7, UGT1A10, UGT1A8
Complex 12138.1: OR6T1, OR10S1, OR5M8, ZFAND1, ZFAND2B
Complex 12139.1: MAEL, SF3B5
Complex 12140.1: TRIM49, GSTT1, CIDEC, MYLK2, LRP2BP
Complex 12141.1: PNRC1, PRICKLE4, METAP1D, MARF1
Complex 12142.1: GRB10, NRF1, ANO1, WDR59, UEVLD
Complex 12143.1: MDM4, FAM193A, PELI1
Complex 12144.1: BEST1, ENO1, ENO2, ENO3
Complex 12145.1: SKIL, JMJD1C, MPND
Complex 12146.1: CHRNE, TMUB2
Complex 12147.1: TCERG1, GH2, METAP1, UBA52, SAMD1
Complex 12148.1: PHACTR2, POTEJ, UBC, CAP2, PFN3, ACTC1, BCL7A, MRTFA
Complex 12149.1: A8MVJ9, HPF1
Complex 12150.1: ADGRL2, TMPRSS11B, FBXO27
Complex 12151.1: TXNRD1, SLC44A2, TXNRD2
Complex 12152.1: PDC, CYRIA
Complex 12153.1: STAT3, COMP, TRPV5
Complex 12154.1: GLI3, FOXG1, THSD4, CELA1
Complex 12155.1: OPA3, PCDHB1, PCDHGB6
Complex 12156.1: MAPK13, MAPK12, MYLK3, FAM222B, NLK, SHANK2
Complex 12157.1: AP3B1, AP3D1, TMEM63A, AP3M2, AP3S2, AP3B2, AP3S1, RNF167, EPB41L3, AP3M1
Complex 12158.1: DDX3Y, HNRNPH3, HNRNPK, RBM6, RBM3, KHDRBS1, SAFB2, SAFB, TASOR2, CCDC70, RBM12B, TAF15, HNRNPUL1, NSRP1, NCOA5, SLTM
Complex 12159.1: YDJC, KIF4A, FER, NR1D1, DGKA, PTEN, GABPB1, ABR, DUSP4, MORC3, GRB7, KIF4B, ARHGAP29, TNS3, RINL, AACS, RUNDC1, EYA3, CECR2, SMG9, DEF6, SMYD3, PSD3, EHD2, POLL, ZC3H7B, RPUSD1, WNK2
